*Alkaloid Biosynthesis II in an unnamed organism
Subsystem of  (BioModels MODEL2408040003), a genome-scale metabolic model of an unnamed organism. It holds 2 reactions and 2 genes.

- Acetyl_CoA + Pseudotropine → Coenzyme_A + Pseudoacetyltropine in the mitochondria. Pseudotropine acetyl transferase (EC 2.3.1.-), encoded by LdBPK_050180 or LdBPK_250020.
- Acetyl_CoA + Tropine → Coenzyme_A + Acetyltropine in the mitochondria. Tropine acetyl transferase (EC 2.3.1.-), encoded by LdBPK_050180 or LdBPK_250020.

Genes: LdBPK_050180, LdBPK_250020